A biochemical reaction

Equation:
S-(Hydroxymethyl)glutathione + NAD+ <=> S-Formylglutathione + NADH + H+

Compounds:
- NAD+ (C00003, C21H28N7O14P2)
- NADH (C00004, C21H29N7O14P2)
- H+ (C00080, H)
- S-Formylglutathione (C01031, C11H17N3O7S)
- S-(Hydroxymethyl)glutathione (C14180, C11H19N3O7S)

Substrate-product pairs:
- NAD+ / NADH (RC00001)
- S-Formylglutathione / S-(Hydroxymethyl)glutathione (RC01715)

Pathways:
- Methane metabolism (map00680)
- Metabolic pathways (map01100)
- Microbial metabolism in diverse environments (map01120)
- Carbon metabolism (map01200)

The reaction described above: S-(hydroxymethyl)glutathione dehydrogenase
KEGG reaction R06983

Enzymes:
- S-(hydroxymethyl)glutathione dehydrogenase (EC 1.1.1.284)

Orthologs:
- S-(hydroxymethyl)glutathione dehydrogenase / alcohol dehydrogenase (frmA, ADH5, K00121): human ADH5; budding yeast SFA1; Arabidopsis AT1G22430, AT1G22440, AT4G22110, AT5G42250, HOT5; E. coli frmA

Cross-references:
- RHEA: 19988
